Pathway figure: In Vivo Models for Prostate Cancer Research
Paper: In Vivo Models for Prostate Cancer Research. Robert Adamiecki, et al. Cancers (Basel). 2022 Nov;14(21):5321. PMC9654339, F4
Automatic matches of the figure's words to Homo sapiens gene names (unchecked): MDM2, MYC, HOXB13, PTEN, BRCA1, MGMT, ACSS3
Automatic matches of the figure's words to Mus musculus gene names (unchecked): di, Mdm2, Myc, Hoxb13, Pten, Brca1, Mgmt, Acss3

Caption: Summary of PCa knockout models due to inhibition of TP53 and DNA repair signaling pathways. In normal conditions, TP53 levels are at their low steady-state concentration. In the presence of metabolic stress or genomic damage—such as a lack of nucleotides, presence of UV radiation, ionizing radiation, oncogene signaling, hypoxia, or blockage of transcription—TP53 levels rapidly accumulate. As the guardian of the genome, TP53 regulates processes such as DNA repair, cell cycle arrest, and apoptosis; TP53 itself is activated by Chk1 and inhibited by Mdm2. The DNA repair stimulated by TP53 can itself be identified as its own signaling pathway. One component of the DNA repair pathway includes MGMT/AGT, which removes methyl and ethyl adducts from the O6 position of guanine. Excision pathways such as nucleotide-excision repair and base-excision repair can be stimulated in response to single-stranded DNA breaks. With the help of proteins such as BRCA1 and BRCA2, double-stranded DNA breaks can be repaired via either homology-directed repair or non-homologous end joining. Created with BioRender.com.
